Curated chemical-gene interactions, Comparative Toxicogenomics Database
Organism: organism not stated

The compound results in decreased expression of protein:
- COMP, MMP3, MMP8 (PMID 12166616)
- IL6 (PMID 11950021)
- PTGS2 (PMID 18534634)

The compound results in decreased activity of protein:
- CYP19A1 (PMID 18271519)
- PTGS2 (PMID 10609620)

The compound results in decreased expression of:
- CYP19A1 (PMID 18271519)
- PTGS2 (PMID 20590570)

The compound analog results in decreased activity of protein:
- CYP19A1 (PMID 18271519)

The compound analog results in decreased expression of:
- CYP19A1 (PMID 18271519)

The compound results in increased susceptibility to protein:
- TNF (PMID 12970750)

Interactions in context:
- the compound inhibits the reaction [AGT protein alternative form results in increased expression of NCF1 protein] (PMID 15851630)
- the compound results in decreased activity of and results in decreased expression of CYP19A1 protein (PMID 20542113)
- the compound inhibits the reaction [IL1B results in increased expression of IL6 protein] (PMID 11950021)
- genapol X 080 analog promotes the reaction [the compound results in decreased activity of PTGS2 protein] (PMID 14510637)

Effects on cell and tissue processes:
- the compound promotes the reaction [TNF protein results in increased apoptotic process], in Breast, Cell Line, Tumor (PMID 12970750)
- the compound results in increased apoptotic process, in Breast, Cell Line, Tumor (PMID 12970750)
- the compound inhibits the reaction [AGT protein alternative form results in increased regulation of blood pressure], in Blood Vessels (PMID 15851630)
- the compound inhibits the reaction [AGT protein alternative form results in increased response to oxidative stress], in Heart (PMID 15851630)
- the compound inhibits the reaction [Kainic Acid results in increased response to oxidative stress] (PMID 12807536)

Compound: nimesulide (MeSH C012655)
